# ECD
Organism: Homo sapiens
Identifier: O95905
Protein name: Protein ecdysoneless homolog

Regulation collected from pathway and interaction resources:
- CSNK2A1 (Casein kinase II subunit alpha) acts on ECD [PhosphoSite, iPTMnet; PMID 26711270]
- Phosphorylation at Ser503 by CSNK2A1 [PhosphoSite]
- Phosphorylation at Ser505 by CSNK2A1 [PhosphoSite]
- Phosphorylation at Ser518 by CSNK2A1 [PhosphoSite]
- Binding partners, no direction known: PIH1D1 [HINT, IntAct, Lit-BM-17; PMID 24656813, 26711270]; PRPF8 [HINT, IntAct; PMID 26711270, 33961781, 35271311]; RUVBL1 [HINT, IntAct; PMID 26711270, 33961781]; TXNIP [HINT, IntAct, Lit-BM-17; PMID 23880345, 38270169]

Intercellular roles and location: intracellular